probable transcriptional regulator (PA0876)

Organism: Pseudomonas aeruginosa PAO1
Location: Cytoplasmic
General function: regulation of transcription, DNA-templated
Specific function: sequence-specific DNA binding transcription factor activity